# References for The Unconventional Protein Secretion (UPS) System Family (TC 9.A.48)

Ahat, E., S. Bui, J. Zhang, F. da Veiga Leprevost, L. Sharkey, W. Reid, A.I. Nesvizhskii, H.L. Paulson, and Y. Wang. (2022). GRASP55 regulates the unconventional secretion and aggregation of mutant huntingtin. J. Biol. Chem. 298: 102219. [Epub: Ahead of Print]
Ebner, P. and F. Götz. (2018). Bacterial Excretion of Cytoplasmic Proteins (ECP): Occurrence, Mechanism, and Function. Trends Microbiol. [Epub: Ahead of Print]
Giuliani, F., A. Grieve, and C. Rabouille. (2011). Unconventional secretion: a stress on GRASP. Curr. Opin. Cell Biol. 23: 498-504.
Hirai, Y., C.M. Nelson, K. Yamazaki, K. Takebe, J. Przybylo, B. Madden, and D.C. Radisky. (2007). Non-classical export of epimorphin and its adhesion to alphav-integrin in regulation of epithelial morphogenesis. J Cell Sci 120: 2032-2043.
Keller, M., A. Rüegg, S. Werner, and H.D. Beer. (2008). Active caspase-1 is a regulator of unconventional protein secretion. Cell 132: 818-831.
Lai, Y., X. Lou, Y. Jho, T.Y. Yoon, and Y.K. Shin. (2013). The synaptotagmin 1 linker may function as an electrostatic zipper that opens for docking but closes for fusion pore opening. Biochem. J. 456: 25-33.
Pompa, A., F. De Marchis, M.T. Pallotta, Y. Benitez-Alfonso, A. Jones, K. Schipper, K. Moreau, V. Žárský, G.P. Di Sansebastiano, and M. Bellucci. (2017). Unconventional Transport Routes of Soluble and Membrane Proteins and Their Role in Developmental Biology. Int J Mol Sci 18:.
Prudovsky, I., F. Tarantini, M. Landriscina, D. Neivandt, R. Soldi, A. Kirov, D. Small, K.M. Kathir, D. Rajalingam, and T.K. Kumar. (2008). Secretion without Golgi. J. Cell. Biochem. 103: 1327-1343.
Rabouille, C. (2016). Pathways of Unconventional Protein Secretion. Trends Cell Biol. [Epub: Ahead of Print]